T-lymphocytes
Organism: Homo sapiens
Source: UniProt tissue, tissue

Members (26):
- ACP1, ADA, AIF1, AKNA, APP, BATF, CCR7, CD302, CDC42SE1, CDC42SE2, CR2, CRTC2, FYN, GPR183, MAPRE2, MERTK, NLRP1, PAFAH2, PCSK5, PPP1R8, PTK2, SELL, SH2D1A, SPN, SSC5D, UBE2K